Organism: Yersinia pseudotuberculosis serotype O:1b (strain IP 31758)

Sub-pathway: L-leucine from 3-methyl-2-oxobutanoate
Step 1 of 4: 2-isopropylmalate synthase, gene leuA (YpsIP31758_3405), UniProt A7FM84, EC 2.3.3.13
  3-methyl-2-oxobutanoate + acetyl-CoA + H2O = (2S)-2-isopropylmalate + CoA + H(+) [RHEA:21524]
  Cofactors: Mn(2+)
  Location: Cytoplasm
  Function: Catalyzes the condensation of the acetyl group of acetyl-CoA with 3-methyl-2-oxobutanoate (2-ketoisovalerate) to form 3-carboxy-3-hydroxy-4-methylpentanoate (2-isopropylmalate).
  Evidence for the pathway: by sequence model
Step 2 of 4: 3-isopropylmalate dehydratase large subunit, gene leuC (YpsIP31758_3407), UniProt A7FM86, EC 4.2.1.33
  (2R,3S)-3-isopropylmalate = (2S)-2-isopropylmalate [RHEA:32287]
  Cofactors: [4Fe-4S] cluster
  Evidence for the pathway: by sequence model
Step 2 of 4: 3-isopropylmalate dehydratase small subunit, gene leuD (YpsIP31758_3408), UniProt A7FM87, EC 4.2.1.33
  (2R,3S)-3-isopropylmalate = (2S)-2-isopropylmalate [RHEA:32287]
  Evidence for the pathway: by sequence model

Pathway: L-leucine biosynthesis (amino-acid biosynthesis) in Yersinia pseudotuberculosis serotype O:1b (strain IP 31758).
